elovl6 fatty acid metabolism
GO-CAM causal activity model. Organism: Danio rerio.

Activities:
1. activity of elovl6 [PMID 32325903]
   is causally upstream of or within fatty acid elongation [PMID 32325903]

Gene products: elovl6